A drug

## Efficacy
  Active immunization (pneumococcal)

## Diseases
  Prevention of pneumococcal disease

## Interactions
  DDI search

Name of this drug: Pneumococcal vaccine polyvalent
KEGG drug D08776
Also called: Pneumococcus vaccine; Pneumovax 23 (TN)

## Products
  PNEUMOVAX 23 (A-S Medication Solutions)

## Classification
  Anatomical Therapeutic Chemical (ATC) classification > J ANTIINFECTIVES FOR SYSTEMIC USE > J07 VACCINES > J07A BACTERIAL VACCINES > J07AL Pneumococcal vaccines > J07AL01 Pneumococcus, purified polysaccharides antigen
  USP drug classification > Immunological Agents > Vaccines > Pneumococcal > Pneumococcal Polysaccharide Vaccine, 23 Valent
  Therapeutic category of drugs in Japan > 6  Agents against pathologic organisms and parasites > 63  Biological preparations > 631  Vaccines > 6311  Bacterial vaccines
  New drug approvals in Japan [br08318.html] > Drugs with new active ingredients

## Comment
  23 serotypes contained in the vaccine (1, 2, 3, 4, 5, 6B, 7F, 8, 9N, 9V, 10A, 11A, 12F, 14, 15B, 17F, 18C, 19F, 19A, 20, 22F, 23F, and 33F)
  Therapeutic category: 6311
  ATC code: J07AL01
  Product: D08776<JP/US>

## Cross-references
  PubChem: 96025459
